stachyose biosynthesis

Organisms with evidence: Glycine max, Arabidopsis thaliana, Cucurbita pepo, Lens culinaris, Phaseolus vulgaris, Pisum sativum, Vicia faba, Vigna angularis
Source: PlantCyc 17.0

Identifier: PWY-5337
Pathway class: Glycan Pathways; Oligosaccharide Biosynthesis
Linked pathways: stachyose -> ajugose biosynthesis I (galactinol-dependent)
Expected taxonomic range: Magnoliopsida
References: PMID 16665199, 15474032, 16656357, 10334866, 11115877, 11308150

Summary:
General Information: Stachyose and raffinose are two members of the so-called 'raffinose series' of sucrosyl oligosaccharides (also known as raffinose family oligosaccharides, RFOs). Sucrosyl oligosaccharides represent a large portion of primary oligosaccharides in plants (defined as oligosaccharides synthesized by the action of a glycosyl transferase that mediates the transfer of a glycopyranosyl residue to either the glucopyranosyl or fructofuranosyl moiety of sucrose. They are differentiated from secondary oligosaccharides which are generated by the hydrolysis of higher oligosaccharides, polysaccharides or heterosides. For review, see ). Members of the raffinose series occur at least in traces in each plant family; it is one of the most widespread sucrosyl oligosaccharide series in flowering plants and might even be ubiquitous (see for review). This series comprises raffinose, stachyose, verbascose,ajugose (see also ajugose biosynthesis I (galactinol-dependent)) as well as several other compounds with a higher degree of polymerization (DP; the highest is a nonasaccharide; none of these higher-DP oligosaccharides in the series have not yet been named). The sugars of this series consist of α1,6-linked chains of D-galactose attached to the 6-glucosyl position of sucrose. They are synthesized in leaves, roots and tubers. Raffinose is usually found in all parts of the plants including seeds, unless another sucrosyl oligosaccharide series prevails. Stachyose is often the main oligosaccharide in storage organs although variations occur between species. Functionally, these soluble carbohydrates are used for carbon transport and storage by the plant, although they have also been reported as possibly acting as protective agents during maturation of drying seeds and during cold stress [PMID 12223781, 11115899]. Sugars of this series have long been considered as undesirable non-digestible factors that promote flatulence. Recently, however, it has been suggested that they might have beneficial effects on the gut microflora. Moreover, they have been suggested for non-food applications (organ preservation) [PMID 11308150]. Enzymes of the pathway: The first step of the biosynthesis starts with the formation of the unusual galactosyl donor galactinol. The enzyme allowing the formation of this compound is galactinol synthase, which catalyzes the transfer of a galactosyl residue from UDP-galactose onto myo-inositol [UDP-galactose:myo-inositol (1-α-D) galactosyltransferase]. Several enzymes with this activity have been characterized and purified. The only known function of galactinol is in the biosynthesis of RFOs; it has therefore been postulated that galactinol synthase might be the committed and regulatory step for the synthesis of these compounds. The following step consists in the transfer of galactosyl units from galactinol to sucrose to form raffinose, the first RFO of the series. The enzyme catalyzing this reaction is known as raffinose synthase (galactinol:sucrose 6-galactosyltransferase). Stachyose is formed by the additional incorporation of a galactosyl unit to raffinose by a stachyose synthase (galactinol:raffinose 6-galactosyltransferase).

Reaction steps:
1. UDP-α-D-galactose + myo-inositol => H+ + galactinol + UDP (EC 2.4.1.123; 2.4.1.123-RXN)
   enzyme: galactinol synthase [Arabidopsis thaliana], encoded by GolS1 (AT2G47180); evidence: PMID 15466240, 11846875, 18502973. Note: GolS1 is a galactinol synthase. When, the GolS1 gene was heterologously expressed in E. coli as a GST-fusion protein, the purified GST-fusion protein was shown to catalyze the synthesis of galactinol from myo-inositol and UDP-galactose. The same activity was observed when GolS1 was overexpressed in Arabidopsis plants. GolS1 transcript levels rise in response to methyl viologen, an oxidative damage-inducing agent. Plants over-expressing GolS1 have increased tolerance to salt, chilling, and high-light stress.
   enzyme: galactinol synthase [Ajuga reptans], encoded by GolS-1; evidence: PMID 10758476
   enzyme: galactinol synthase [Arabidopsis thaliana], encoded by GolS2 (AT1G56600); evidence: PMID 11846875, 18502973. Note: GolS2 is a galactinol synthase. When, the GolS2 gene was heterologously expressed in E. coli as a GST-fusion protein, the purified GST-fusion protein was shown to catalyze the synthesis of galactinol from myo-inositol and UDP-galactose. The same activity was observed when GolS2 was overexpressed in Arabidopsis plants. GolS2 transcript levels rise in response to methyl viologen, an oxidative damage-inducing agent. Plants over-expressing GolS2 have increased tolerance to salt, chilling, and high-light stress.
   enzyme: galactinol synthase [Fagopyrum esculentum], encoded by GolS-2; activated by Mn2+. Note: A gene encoding for a protein with fagopyritol synthase activity was isolated from a cDNA library of buckwheat developing seeds harvested 20­25 days after pollination. The cloning of the gene was based on sequence similarities to galactinol synthases. Unlike the gene product of the other fagopyritol synthase gene isolated through this procedure (GolS-1), the enzyme was shown to catalyze the formation of both fagopyritol B1 and fagopyritol A1 in the presence of UDP-α-D-galactose (galactosyl donor) and 1D-chiro-inositol (galactosyl acceptor). The enzyme was also shown to be able to catalyze the formation of galactinol when myo-inositol was used as galactosyl acceptor. The enzyme requires 5 mM MnCl2 for optimum activity and was inactive in its absence. 1D-chiro-inositol and scyllo-inositol were also able to act as galactosyl acceptors although the nature of the product form was not assessed (only one was formed). No activity was detected in the presence of O-methylinositols as galactosyl acceptors and UDP-galactose as galactosyl donor. Moreover, the enzyme did not form stachyose or any higher order fagopyritols (A2, B2 etc).
   enzyme: galactinol synthase [Phaseolus vulgaris], gene not recorded; activated by Mn2+, L-dithiothreitol; evidence: PMID 7480343. Note: A galactinol synthase (GS) was purified 1591-fold from the cotyledons of kidney beans (Phaseolus vulgaris). The enzyme was shown to catalyze the transfer of the galactosyl moiety of UDP-α-D-galactose to myo-inositol, leading to the formation of galactinol. Mn2+ and DTT are absolutely required for activity of the enzyme in vitro.
   enzyme: galactinol synthase [Fagopyrum esculentum], encoded by GolS-1; activated by Mn2+. Note: A gene encoding for a protein with fagopyritol synthase activity was isolated from a cDNA library of buckwheat developing seeds harvested 20­25 days after pollination. The cloning of the gene was based on sequence similarities to galactinol synthases. The enzyme was shown to catalyze the formation of fagopyritol B1 in the presence of UDP-α-D-galactose (galactosyl donor) and 1D-chiro-inositol (galactosyl acceptor). The enzyme was also shown to be able to catalyze the formation of galactinol when myo-inositol was used as galactosyl acceptor. The enzyme requires 5 mM MnCl2 for optimum activity and was inactive in its absence. 1D-chiro-inositol and scyllo-inositol were also able to act as galactosyl acceptors although the nature of the product form was not assessed (only one was formed). No activity was detected in the presence of O-methylinositols as galactosyl acceptors and UDP-galactose as galactosyl donor. Moreover, the enzyme did not form raffinose, stachyose or any other fagopyritols.
   enzyme: galactinol synthase [Glycine max], encoded by GolS. Note: An enzyme with galactinol synthase (GS) activity was cloned from Glycine max and recombinantly expressed in Escherichia coli. The enzyme was shown to catalyze the transfer of the galactosyl moiety of UDP-D-galactose to myo-inositol, leading to the formation of galactinol. The enzyme was also shown to catalyze the formation of fagopyritol B1 when 1D-chiro-inositol was used as galactosyl acceptor molecule. galactinol could not be used as galactosyl donor. Moreover, in the presence of UDP-galactose, the enzyme could also use 1L-chiro-inositol and scyllo-inositol instead of myo-inositol, but failed to use epi-inositol and several O-methylated cyclitols (such as D-pinitol, D-ononitol, sequoyitol, etc).
   enzyme: galactinol synthase [Arabidopsis thaliana], encoded by GolS3 (AT1G09350); evidence: PMID 11846875. Note: This gene was heterologously expressed in E. coli as a GST-fusion protein. The purified GST-fusion protein was shown to catalyze the synthesis of galactinol from myo-inositol and UDP-galactose.
2. galactinol + sucrose => myo-inositol + raffinose (EC 2.4.1.82; 2.4.1.82-RXN)
   enzyme: raffinose synthase [Pisum sativum], encoded by RFS; inhibited by Ni2+, 1,5-dideoxy-1,5-imino-D-galactitol (competitive), myo-inositol (competitive); evidence: PMID 12244450. Note: A raffinose synthase (RFS) was partially purified from maturing seeds of pea (Pisum sativum); the gene encoding this protein was cloned and the protein expressed in a baculovirus expression system. The enzyme was tested both in its non-purified form (from the crude extract of baculovirus-infected insect cells) and in its partially-purified form: the same activity was demonstrated in both systems. The enzyme catalyzes the formation of raffinose from sucrose and galactinol. In addition to galactinol, the enzyme was able to use galactosylononitol; and sucrose could be replaced by D-ononitol or D-pinitol. In the latter case, the authors of the study did not specify whether the product of the reaction was galactopinitol A, galactopinitol B or a mixture of both. Raffinose itself could not be used as an acceptor.
   enzyme: raffinose synthase [Vicia faba], gene not recorded; inhibited by Mn2+, Hg2+, Al3+, Zn2+, Ag+; evidence: PMID 4774118. Note: A raffinose synthase (RFS) was purified 400-fold from maturing seeds of Vicia faba. The protein was shown to catalyze the transfer of the galactosyl moiety of galactinol to sucrose, leading to the formation of raffinose and myo-inositol. The chemical properties, inhibitors and substrate specificity of the enzyme were determined.
   enzyme: raffinose synthase [Arabidopsis thaliana], encoded by SIP1 (AT5G40390). Note: This protein has sequence similarities with other raffinose synthases (EC 3.4.1.82), however a mutant with a T-DNA insertion in the gene coding for this protein was shown to have its levels of verbascose decreased (along with mannitol and sucrose) whereas raffinose and stachyose levels were normal. This observation led the authors to speculate that the enzyme might, in fact, catalyze the formation of verbascose.
3. galactinol + raffinose <=> myo-inositol + stachyose (EC 2.4.1.67; 2.4.1.67-RXN)
   enzyme: stachyose synthase [Pisum sativum], encoded by STS1; inhibited by myo-inositol (competitive), myo-inositol (uncompetitive); evidence: PMID 11675396. Note: A stachyose synthase (STS) was purified to homogeneity (619-fold) from developing seeds of pea (Pisum sativum). The protein cross-reacted with polyclonal antibodies raised against the Adzuki bean galactosylononitol synthase / stachyose synthase. In addition to its stachyose synthase activity, the protein was consistently associated with verbascose synthase activity throughout the purification procedure. Several substrates were tested with the purified enzyme, of which raffinose, stachyose, D-pinitol, D-ononitol, and sequoyitol were effectively utilized. D-galactosylononitol, the galactosylated product of D-ononitol could in turn be used as galactosyl donor in the reaction when raffinose and stachyose were used as acceptor substrates. Interestingly, the incubation of verbascose and galactinol led to the formation of a compound which was postulated, based on its retention time, to be ajugose, although the lack of standard prevented the confirmation of this hypothesis. It was also shown that the enzyme could hydrolyze terminal galactose residues from its substrate, albeit at a rate less efficient than that of the galactosyltransferase reaction. Incidentally, the enzyme was unable to transfer galactose to sucrose. In a subsequent report, the gene encoding the STS enzyme was cloned and recombinantly expressed in insect cells.
   enzyme: stachyose synthase [Cucurbita pepo], gene not recorded; inhibited by Ni2+, Mn2+, Ag+, myo-inositol (competitive), Zn2+, Hg2+, Co2+, melibiose (noncompetitive), Cu2+, Ca2+, Mg2+. Note: A stachyose synthase (STS) was purified 38-fold from mature leaves of Cucurbita pepo. The protein was shown to catalyze the transfer of the galactosyl moiety of galactinol to raffinose to the form stachyose and myo-inositol. Although the substrate specificity of the enzyme is high, melibiose could also be used as substrate, leading to the formation of manninotriose. The chemical properties, inhibitors and substrate specificity of the enzyme were determined.
   enzyme: stachyose synthase [Vigna angularis], encoded by STS1; inhibited by Cu2+, myo-inositol (competitive), Zn2+, Fe2+, Mn2+, D-ononitol (competitive); evidence: PMID 9576785, 10652123. Note: A stachyose synthase was purified to homogeneity (244-fold) from mature seeds of Adzuki bean (Vigna angularis). Following size-exclusion chromatography, two peaks were detected: a minor peak of native 283 kDa and a major peak of 110 kDa. On SDS-PAGE gels, both peaks were resolved to a 90.1 kDa band. The enzyme was shown to use a variety of substrates in the presence of galactinol as galactosyl donor: raffinose, D-ononitol, and sequoyitol. Additionally, scyllo-inositol, 1-O-methyl-scyllo-inositol and epi-inositol were also shown to act as substrates for the reaction albeit less effectively. The naturally-occuring D-pinitol was only accepted at very low rates. myo-inositol was shown to be the most effective galactosyl acceptor. Furthermore, myo-inositol derivatives modified at position C-1or C-3 did not act as galactosyl acceptors: sucrose, stachyose, 1L-chiro-inositol,D-bornesitol, 1D-chiro-inositol, 1L-chiro-inositol, L-quebrachitol, muco-inositol and 1-O-methyl-muco-inositol did not serve as substrates. N-terminal sequencing of the purified protein revealed a single sequence of 24 amino acids: NDPVNATLGLEPSEKVFDLLDGKL. The cDNA encoding the aforementioned enzyme was isolated. The cDNA was heterologously expressed in insect cell and was shown to encode an enzyme, the activity of which, when tested from crude extracts, were similar to that of the purified enzyme previously reported.
   enzyme: stachyose synthase [Lens culinaris], gene not recorded; evidence: PMID 10334866. Note: A stachyose synthase was purified to homogeneity (313-fold) from mature seeds of lentil (Lens culinaris). Following purification to homogeneity, the protein was shown to have a native mass of 99 kDa (determined by size-exclusion chromatography), whilst the denatured mass was assessed at 88.6 kDa (SDS-PAGE). The protein was therefore speculated to be monomeric. The enzyme was shown to use a variety of substrates in the presence of galactinol as galactosyl donor: D-ononitol, raffinose, D-pinitol and galactopinitol A. Additionally, sequoyitol and scyllo-inositol were also shown to act as substrates for the reaction but the nature of the products catalyzed remained elusive. Furthermore, sucrose, stachyose, 1L-chiro-inositol,D-bornesitol, L-bornesitol, L-quebrachitol, and muco-inositol did not serve as substrates.

Genes (9): GolS1, GolS-1, GolS2, GolS-2, GolS, GolS3, RFS, SIP1, STS1
